fzd10 (ZFIN:ZDB-GENE-990415-220)
Organism: Danio rerio
Type: Gene Ontology causal activity model

Annotated activities:
- fzd10 has Wnt receptor activity [PMID 12676325]
- fzd10 acts causally upstream of or within Wnt signaling pathway [PMID 12676325]
- fzd10 acts causally upstream of or within epiboly [PMID 23349976]